Organism: Escherichia coli (strain ATCC 8739 / DSM 1576 / NBRC 3972 / NCIMB 8545 / WDCM 00012 / Crooks)

Sub-pathway: AMP from IMP
Step 1 of 2: Adenylosuccinate synthetase, gene purA (EcolC_3836), UniProt B1IT29, EC 6.3.4.4
  IMP + L-aspartate + GTP = N(6)-(1,2-dicarboxyethyl)-AMP + GDP + phosphate + 2 H(+) [RHEA:15753]
  Cofactors: Mg(2+)
  Location: Cytoplasm
  Function: Plays an important role in the de novo pathway of purine nucleotide biosynthesis. Catalyzes the first committed step in the biosynthesis of AMP from IMP.
  Evidence for the pathway: by sequence model

Pathway: AMP biosynthesis via de novo pathway (purine metabolism) in Escherichia coli (strain ATCC 8739 / DSM 1576 / NBRC 3972 / NCIMB 8545 / WDCM 00012 / Crooks).
